Reaction: lipopolysaccharide core in salmonella (MNXM527976) [side 1] = lipopolysaccharide core in salmonella (MNXM527976) [side 2]
Mass and charge balanced. Transport between compartments.

The same reaction in each source database:
- ModelSEED: lipopolysaccharide core in salmonella [inside] = lipopolysaccharide core in salmonella [outside]

Names: Lipopolysaccharide core translocase; LPST

Source identifiers: ModelSEED rxn30493
MetaNetX MNXR179237
